Organism: Pseudomonas aeruginosa PAO1
Location: Outer Membrane
General function: protein folding

Protein: probable peptidyl-prolyl cis-trans isomerase, FkbP-type (PA3262)